Candidate Homo sapiens genes, from OCR of the figure and alias matching: CDC42, PCDH7, RHOA, SRF, RAC1
Candidate Mus musculus genes, from OCR of the figure and alias matching: Cdc42, Pcdh7, Rhoa, Srf, Rac1

Caption: Schematic illustrating entosis and the actin machinery. Actin machinery is essential for entosis. In the loser cell, signaling pathway proteins including Cdc42, RhoA, ROCK I/II, Rac1, mDia1, AMPK, PCDH7, PP1α, MRTF, SRF, and Ezrin converge on the actomyosin network to regulate entosis. In the winner cell, PCDH7 and PP1α also exist. Three actin-correlated structures, the contractile actomyosin, the adherens junction and the mechanical ring, are sandwiched between the winner cell and the loser cell. Please see the main text for more detailed information. Abbreviations: Cdc42, cell division control protein 42; RhoA, Ras homolog family member A; ROCK, Rho-associated coiled-coil kinase; Rac1, Ras-related C3 botulinum toxin substrate 1; pMLC2, phosphorylated myosin light chain 2; AMPK, AMP-activated protein kinase; mDia1, diaphanous-related formin 1; PCDH7, protocadherin-7; PP1α, protein phosphatase 1α; MRTF, myocardin-related transcription factor; SRF, serum response factor; CA, the contractile actomyosin; MR, the mechanical ring; AJ, the adherens junction.
Paper: Involvement of the Actin Machinery in Programmed Cell Death. Weida Ren, et al. Front Cell Dev Biol. 2020;8:634849. PMC7900405, F6
Pathway figure: Schematic illustrating entosis and the actin machinery
